Reaction: (4R)-hydroxysphinganine + C26-CoA = Phytoceramide + CoA
Not balanced or not checked.

The same reaction in each source database:
- KEGG: C26-CoA + Phytosphingosine <=> CoA + Phytoceramide

Names: acyl-CoA: phytosphingosine N-acyltransferase; very-long-chain ceramide synthase
EC numbers: 2.3.1.297 (very-long-chain ceramide synthase)
Source identifiers: KEGG R06527
MetaNetX MNXR149619
